Curated chemical-gene interactions, Comparative Toxicogenomics Database
Organism: Mus musculus

Interactions in context:
- [Aluminum Hydroxide co-treated with the compound] promotes the reaction [N-t-butyl-n'-tetradecyl-3-tetradecylaminopropionamidine results in increased expression of and results in increased secretion of CASP1 protein modified form] (PMID 22075093)
- [[Aluminum Hydroxide co-treated with the compound] co-treated with N-t-butyl-n'-tetradecyl-3-tetradecylaminopropionamidine] results in increased secretion of IL1B protein (PMID 22075093)
- IL1R1 protein affects the reaction [[Lipopolysaccharides co-treated with [Aluminum Hydroxide co-treated with the compound]] results in increased cleavage of and results in increased secretion of IL1B protein] (PMID 18604214)
- [Lipopolysaccharides co-treated with [Aluminum Hydroxide co-treated with the compound]] results in increased cleavage of and results in increased secretion of IL1B protein (PMID 18604214)
- NLRP3 protein affects the reaction [[Lipopolysaccharides co-treated with [Aluminum Hydroxide co-treated with the compound]] results in increased cleavage of and results in increased secretion of IL1B protein] (PMID 18604214)
- PYCARD protein affects the reaction [[Lipopolysaccharides co-treated with [Aluminum Hydroxide co-treated with the compound]] results in increased cleavage of and results in increased secretion of IL1B protein] (PMID 18604214)
- [Aluminum Hydroxide co-treated with the compound] results in increased secretion of IL2 protein (PMID 22075093)
- N-t-butyl-n'-tetradecyl-3-tetradecylaminopropionamidine promotes the reaction [[Aluminum Hydroxide co-treated with the compound] results in increased secretion of IL2 protein] (PMID 22075093)
- TLR4 protein affects the reaction [N-t-butyl-n'-tetradecyl-3-tetradecylaminopropionamidine promotes the reaction [[Aluminum Hydroxide co-treated with the compound] results in increased secretion of IL2 protein]] (PMID 22075093)
- TLR4 protein affects the susceptibility to [Aluminum Hydroxide co-treated with the compound] (PMID 22075093)
- TLR4 protein affects the susceptibility to [[Aluminum Hydroxide co-treated with the compound] co-treated with N-t-butyl-n'-tetradecyl-3-tetradecylaminopropionamidine] (PMID 22075093)

Compound: Magnesium Hydroxide (MeSH D008276)
